CPD-17135 (cpd36185) in ModelSEED biochemistry

formula C24H37N2O9PRS, charge -2; SMILES *[NH2+][C@@H](COP(=O)([O-])OCC(C)(C)[C@@H](O)C(=O)NCCC(=O)NCCSC(=O)CC(=O)/C=C/C=C/C=C/C(C)CC)C(*)=O

Synonyms: a (4E,6E,8E)-10-methyl-3-oxododeca-4,6,8-trienoyl-ACP; a 10-methyl-3-oxo-4,6,8-dodecatrienoyl-ACP; a 10-methyl-3-oxo-4,6,8-dodecatrienoyl-[acp]

MetaCyc CPD-17135

Formed in:
- 5 NADPH + S-Adenosyl-L-methionine + Acetyl-CoA + 8 H+ + 5 Malonyl-CoA + ACP <=> 4 H2O + 5 NADP + 6 CoA + 5 CO2 + S-Adenosyl-homocysteine + CPD-17135 (rxn45958)
Consumed in:
- ATP + L-Tyrosine + CPD-17135 <=> PPi + AMP + ACP + preDMB A (rxn43660)